Pathway figure: The NF‐KB pathway
Paper: p62/SQSTM1: ‘Jack of all trades’ in health and cancer. Pablo Sánchez‐Martín, et al. FEBS J. 2019 Jan;286(1):8-23. PMC7379270, F4
Text mining of the figure suggests these Homo sapiens genes: TNF, NGF, TRADD, TRAF2, TRAF5, RELA

Caption: (A) The NF‐κB pathway. Multiple signals, such as proinflammatory cytokines or growth factors, can induce NF‐κB activation. Following the ligand‐receptor binding, the activation of the IKK complex releases NF‐κB (RelA–p50 complex) from its inhibitor IκB. This is achieved through the phosphorylation and subsequent proteasomal degradation of the inhibitor. Then, NF‐κB translocates to the nucleus and induces the expression of target genes, including p62. (B) Two mechanisms of p62‐mediated NF‐κB activation. First, p62 seems to be required for NEMO ubiquitination by TRAF6. This ubiquitination is recognized by the NEMO subunits of other IKK complexes, bringing them into the close proximity required for their cross‐phosphorylation and activation. Second, p62 promotes the autophagic degradation of the ubiquitin‐editing enzyme A20, which otherwise inhibits NF‐κB activation by promoting RIP1 degradation and reversing NEMO ubiquitination.
